RHEA:44656: a 1,2-diacyl-sn-glycero-3-phosphoethanolamine + a 1,2-diacyl-sn-glycero-3-phosphocholine = an N-acyl-1,2-diacyl-sn-glycero-3-phosphoethanolamine + a monoacyl-sn-glycero-3-phosphocholine + H(+)

Left side:
- a 1,2-diacyl-sn-glycero-3-phosphoethanolamine [1,2-diacyl-sn-glycero-3-phosphoethanolamine zwitterion]: CHEBI:64612; formula C7H12NO8PR2, charge 0; SMILES [1*]C(=O)OC[C@H](COP(=O)([O-])OCC[NH3+])OC([2*])=O
- a 1,2-diacyl-sn-glycero-3-phosphocholine [1,2-diacyl-sn-glycero-3-phosphocholine]: CHEBI:57643; formula C10H18NO8PR2, charge 0; SMILES [1*]C(=O)OC[C@H](COP(=O)([O-])OCC[N+](C)(C)C)OC([2*])=O
Right side:
- an N-acyl-1,2-diacyl-sn-glycero-3-phosphoethanolamine [N-acylphosphatidylethanolamine(1−)]: CHEBI:62537; formula C8H10NO9PR3, charge -1; SMILES *C(=O)NCCOP(=O)([O-])OC[C@@H](COC([1*])=O)OC([2*])=O
- a monoacyl-sn-glycero-3-phosphocholine [acyl-sn-glycero-3-phosphocholine]: CHEBI:84465; formula C9H19NO7PR, charge 0; SMILES *OC[C@H](COP(=O)([O-])OCC[N+](C)(C)C)O*
- H(+) [hydron]: CHEBI:15378; formula H, charge 1; SMILES [H+]
Reaction SMILES (left to right): [1*]C(=O)OC[C@H](COP(=O)([O-])OCC[NH3+])OC([2*])=O.[1*]C(=O)OC[C@]([H])(COP(=O)([O-])OCC[N+](C)(C)C)OC([2*])=O>>*C(=O)NCCOP(=O)([O-])OC[C@@H](COC([1*])=O)OC([2*])=O.*OC[C@H](COP(=O)([O-])OCC[N+](C)(C)C)O*.[H+]
Status: approved, chemically balanced.
General form of 2 reaction(s):
- a 1,2-diacyl-sn-glycero-3-phosphoethanolamine + a 1,2-diacyl-sn-glycero-3-phosphocholine = an N-acyl-1,2-diacyl-sn-glycero-3-phosphoethanolamine + a 2-acyl-sn-glycero-3-phosphocholine + H(+) (RHEA:45188)
- a 1,2-diacyl-sn-glycero-3-phosphoethanolamine + a 1,2-diacyl-sn-glycero-3-phosphocholine = an N-acyl-1,2-diacyl-sn-glycero-3-phosphoethanolamine + a 1-acyl-sn-glycero-3-phosphocholine + H(+) (RHEA:45192)
